Pathway figure: Soluble tumor-derived signals change the phenotype of the tumor-associated macrophage, by induction of the mTOR pathway and glycolysis, and epigenetic changes
Paper: Transcriptional and metabolic reprogramming induce an inflammatory phenotype in non-medullary thyroid carcinoma-induced macrophages. Rob J. W. Arts, et al. Oncoimmunology. 2016;5(12):e1229725. PMC5213309, Figure 5
Automatic matches of the figure's words to Homo sapiens gene names (unchecked): AKT1, MTOR, PFKFB3
